# Leucyl-cysteinyl aminopeptidase
Class: enzyme
Family: M1: Aminopeptidase N
Genes: human LNPEP; mouse Lnpep; rat Lnpep

Ligands:
- compound 17 [PMID: 23916253] (inhibitor, inhibition; pIC50 5.2; human; PMID 23916253)
- inhibitor 19 [PMID: 21476495] (inhibitor, inhibition, selective; pKi 8.7; human; PMID 21476495)